Reaction: L-asparagine (MNXM1107821) [side 1] + Na(+) (MNXM27) [side 2] + L-methionine (MNXM738804) [side 2] = L-asparagine (MNXM1107821) [side 2] + Na(+) (MNXM27) [side 1] + L-methionine (MNXM738804) [side 1]
Mass and charge balanced. Transport between compartments.
Compounds:
- L-asparagine (MNXM1107821; chebi:58048), C4H8N2O3, charge 0, SMILES NC(=O)C[C@H]([NH3+])C(=O)[O-]
- Na(+) (MNXM27; chebi:29101), Na, charge 1, SMILES [Na+]
- L-methionine (MNXM738804; chebi:57844), C5H11NO2S, charge 0, SMILES CSCC[C@H]([NH3+])C(=O)[O-]

The same reaction in each source database:
- BiGG: L-Methionine [cytosol] + Sodium [cytosol] + L-Asparagine [extracellular] = L-Asparagine [cytosol] + L-Methionine [extracellular] + Sodium [extracellular]
- VMH: Sodium [extracellular] + L-asparagine [cytosol] + L-methionine [extracellular] => Sodium [cytosol] + L-asparagine [extracellular] + L-methionine [cytosol]

Names: Y+LAT2 Utilized transport

Source identifiers: BiGG r1742, VMH r1742
MetaNetX MNXR105669
